DEGS1 (Sphingolipid delta(4)-desaturase DES1, O15121), Homo sapiens
============================================================

Lipid metabolism enzyme curated in SwissLipids (SLP:000000166). Curated reactions: 1.

- 1 Ceramide (d18:0) + 2 [ferrocytochrome b5] + 2 H+ + 1 O2 => 2 [ferricytochrome b5] + 2 H2O + 1 Ceramide (d18:1(4E)) [RHEA:46545]